Organism: Homo sapiens
Source: DisGeNet, disease

Members (2):
- CLCN1, SCN4A

Category: Generalized Myotonia of Thomsen